Sarcosinemia
Source: PathBank, through Pathway Commons. Organism: Homo sapiens.
Pathway Commons derived these pairs by rule from the database's reactions. Any PMIDs belong to those reactions, and may not test the pair.

Network:
- AGXT catalyses a step that precedes the step catalysed by ALAS1 [PMID 2095458, 6783036]; GATM [PMID 3800397, 6783036]; GCAT [PMID 6783036]; GLDC; SHMT2 [PMID 6783036, 8999870].
- ALAS1 catalyses a step that precedes the step catalysed by ALDH2; DLD [PMID 1429740, 1542694, 1939222, 2095458, 2188967, 2263504 and 19 more].
- ALDH2 catalyses a step that precedes the step catalysed by AGXT, DLD.
- AMT catalyses a step that precedes the step catalysed by DLD; SHMT2 [PMID 6469978, 8505317, 8611185, 9038835, 15355973, 21876188].
- BHMT catalyses a step that precedes the step catalysed by CBS; DMGDH [PMID 6180732, 8798461].
- CBS catalyses a step that precedes the step catalysed by BHMT; CTH [PMID 681363, 6456763, 10052942, 10212249, 11524006, 19261609 and 1 more].
- Each of CTH, MAOA catalyses a step that precedes the step catalysed by SDS.
- DLD catalyses a step that precedes the step catalysed by GCAT [PMID 1542694, 2263504, 10712613, 12372595, 15355973, 16436377]; GLDC.
- DMGDH catalyses a step that precedes the step catalysed by GNMT.
- GAMT catalyses a step that precedes the step catalysed by GNMT [PMID 2001229, 10843803, 11810299].
- GATM catalyses a step that precedes the step catalysed by AGXT, ALAS1, GCAT, GLDC, SHMT2.
- GCAT catalyses a step that precedes the step catalysed by DLD [PMID 1429740, 1542694, 2263504, 2365818, 2914958, 3718468 and 5 more].
- GLDC catalyses a step that precedes the step catalysed by AMT.
- GLYCTK catalyses a step that precedes the step catalysed by PHGDH [PMID 11751922].
- GNMT catalyses a step that precedes the step catalysed by ALAS1, SARDH, SHMT1, SHMT2; GAMT [PMID 2001229, 10843803, 11810299].
- PHGDH catalyses a step that precedes the step catalysed by GLYCTK; PSAT1 [PMID 10713460, 11751922, 12633500, 19235232].
- PSAT1 catalyses a step that precedes the step catalysed by PHGDH; PSPH [PMID 9188776, 9573387, 12213811, 12633500].
- PSPH catalyses a step that precedes the step catalysed by CBS [PMID 681363, 6456763, 9188776, 10052942, 11524006, 12213811 and 1 more]; SDS [PMID 2674117, 9188776, 9573387, 12213811, 18342636]; SHMT1 [PMID 8505317, 8611185, 9038835, 9188776, 9573387, 9753690 and 1 more]; SRR [PMID 9188776, 11054547, 12213811, 12393813, 15193426, 15536068 and 2 more].
- SARDH catalyses a step that precedes the step catalysed by AGXT, GATM, GNMT, SHMT1; GCAT [PMID 2263504, 10444331, 10712613]; GLDC [PMID 1959641, 1993704, 2025283, 10444331, 15355973, 22825317]; SHMT2 [PMID 8505317, 8611185, 9038835, 10444331, 21876188, 22825317].
- SDS catalyses a step that precedes the step catalysed by CBS, SHMT1, SRR.
- SHMT1 catalyses a step that precedes the step catalysed by ALAS1 [PMID 627563, 2095458, 8505317]; CBS [PMID 681363, 8505317, 19531479]; GARS1 [PMID 627563, 3110140, 6795186, 8505317, 9753690, 11802770 and 1 more]; GNMT [PMID 627563, 3110140, 6795186, 8505317, 8611185, 9038835 and 5 more]; SDS [PMID 2674117, 8505317, 8611185, 9038835, 18342636]; SHMT2 [PMID 627563, 8999870]; SRR [PMID 8505317, 11054547].
- SHMT2 catalyses a step that precedes the step catalysed by AGXT [PMID 6783036, 8999870]; AMT [PMID 627563, 6469978, 8505317, 8611185, 9038835, 15355973 and 1 more]; GATM [PMID 3800397, 8999870]; GCAT [PMID 627563, 2263504, 8505317, 8611185, 8999870, 9038835 and 1 more]; GLDC [PMID 627563, 8505317, 8611185, 9038835, 15355973]; GNMT [PMID 8999870]; SHMT1.
- acetyl-CoA is consumed under control of GCAT.
- water is consumed under control of CTH, SHMT1.
- succinyl-CoA is consumed under control of ALAS1.
- S-adenosyl-L-methionine is consumed under control of GNMT [PMID 10843803, 11810299].
- glycine is consumed under control of AGXT, GARS1; ALAS1 [PMID 2263504]; GATM [PMID 8547310]; GCAT [PMID 2263504, 10712613]; GLDC [PMID 15355973]; GNMT [PMID 10843803, 11810299]; SHMT1, SHMT2 [PMID 8505317, 8611185, 9038835].
- sarcosine is consumed under control of GNMT; SARDH [PMID 10444331].
- (6R)-5,10-methylenetetrahydrofolate(2-) is consumed under control of SHMT1, SHMT2 [PMID 8505317, 8611185, 9038835].
- O-phospho-L-serine is consumed under control of PSAT1; PSPH [PMID 9188776, 9573387].
- Each of orotidine 5'-phosphate, L-arginine is consumed under control of GATM.
- Each of NAD(+), dihydrolipoic acid is consumed under control of DLD.
- Each of L-glutamic acid, 2-oxoglutaric acid is consumed under control of PSAT1.
- ammonia is consumed under control of SDS.
- guanidinoacetic acid is consumed under control of GAMT [PMID 2001229, 8651275]; GATM [PMID 8547310].
- S-adenosyl-L-homocysteine is consumed under control of GAMT [PMID 2001229]; GNMT.
- glyoxylic acid is consumed under control of AGXT [PMID 1703535, 2363689, 3416563, 12899834, 15802217].
- 8-[(Aminomethyl)sulfanyl]-6-sulfanyloctanoic acid is consumed under control of AMT.
- L-alanine is consumed under control of AGXT [PMID 1703535, 9038835, 9783918].
- 3-phosphoglyceric acid is consumed under control of GLYCTK, PHGDH.
- L-serine is consumed under control of AGXT [PMID 9783918, 10960483]; CBS, SARS1, SRR; SDS [PMID 2674117]; SHMT1, SHMT2 [PMID 8505317, 8611185, 9038835].
- methylglyoxal is consumed under control of ALDH2.
- homocysteine is consumed under control of BHMT, CBS.
- L-cystathionine is consumed under control of CTH [PMID 10212249, 10727430, 15189131, 19261609].
- N,N-dimethylglycine is consumed under control of DMGDH [PMID 1123190, 10767172].
- glycine betaine is consumed under control of BHMT [PMID 8798461, 9281325, 18230605, 18457970, 23665415].
- aminoacetone is consumed under control of MAOA.
- 5,6,7,8-tetrahydrofolic acid is consumed under control of AMT, SHMT1, SHMT2.
- (R)-lipoic acid is consumed under control of GLDC.
- 3-hydroxypyruvic acid is consumed under control of AGXT.
- 3-phosphonooxypyruvic acid is consumed under control of PHGDH; PSAT1 [PMID 12633500].
- D-glyceric acid is consumed under control of GLYCTK.
- pyruvic acid is consumed under control of AGXT, SDS.
- acetyl-CoA is used to produce Coenzyme A, L-2-amino-3-oxobutanoic acid.
- water is used to produce 2-oxobutanoic acid, 5,6,7,8-tetrahydrofolic acid, L-cysteine, L-serine, ammonia.
- succinyl-CoA is used to produce 5-aminolevulinic acid, Coenzyme A.
- S-adenosyl-L-methionine is used to produce sarcosine [PMID 10843803, 11810299]; S-adenosyl-L-homocysteine [PMID 1528988, 1594447, 1847521, 1965190, 2001229, 2403362 and 29 more].
- glycine is used to produce 5,6,7,8-tetrahydrofolic acid, 8-[(Aminomethyl)sulfanyl]-6-sulfanyloctanoic acid, Coenzyme A, L-alanine, carbon dioxide, glyoxylic acid, orotidine 5'-phosphate; S-adenosyl-L-homocysteine, sarcosine [PMID 10843803, 11810299]; adenosine 5'-monophosphate [PMID 911815, 1874447, 1998498, 2176490, 2785919, 3170595 and 24 more]; guanidinoacetic acid [PMID 8547310]; L-serine [PMID 8505317, 8611185, 9038835]; 5-aminolevulinic acid [PMID 2263504]; L-2-amino-3-oxobutanoic acid [PMID 10712613].
- sarcosine is used to produce S-adenosyl-L-methionine; glycine [PMID 10444331, 10642506]; formaldehyde [PMID 10642506].
- (6R)-5,10-methylenetetrahydrofolate(2-) is used to produce L-serine [PMID 8505317, 8611185, 9038835]; 5,6,7,8-tetrahydrofolic acid.
- O-phospho-L-serine is used to produce 3-phosphonooxypyruvic acid, L-glutamic acid; L-serine [PMID 9188776, 9573387].
- orotidine 5'-phosphate is used to produce L-arginine, glycine.
- Each of NAD(+), dihydrolipoic acid is used to produce (R)-lipoic acid, NADH.
- L-glutamic acid is used to produce 2-oxoglutaric acid, O-phospho-L-serine.
- ammonia is used to produce L-serine.
- guanidinoacetic acid is used to produce L-arginine, S-adenosyl-L-methionine; glycine [PMID 8547310]; creatine [PMID 2001229].
- L-arginine is used to produce guanidinoacetic acid, orotidine 5'-phosphate.
- S-adenosyl-L-homocysteine is used to produce S-adenosyl-L-methionine [PMID 2001229, 2403362, 9380738, 11559542]; creatine, glycine.
- glyoxylic acid is used to produce glycine, pyruvic acid.
- 8-[(Aminomethyl)sulfanyl]-6-sulfanyloctanoic acid is used to produce (6R)-5,10-methylenetetrahydrofolate(2-), ammonia, dihydrolipoic acid.
- L-alanine is used to produce glycine [PMID 1703535, 9038835, 9783918, 15240345]; L-serine, pyruvic acid.
- 3-phosphoglyceric acid is used to produce 3-phosphonooxypyruvic acid, ATP, D-glyceric acid.
- L-serine is used to produce 3-hydroxypyruvic acid, D-serine, ammonia, pyruvic acid, water; (6R)-5,10-methylenetetrahydrofolate(2-), glycine [PMID 8505317, 8611185, 9038835]; adenosine 5'-monophosphate [PMID 911815, 1874447, 1998498, 2176490, 2785919, 3170595 and 23 more]; L-alanine [PMID 6469715, 9783918, 10347152, 10960483]; L-cystathionine [PMID 681363, 9790750].
- methylglyoxal is used to produce pyruvic acid.
- homocysteine is used to produce L-cystathionine, L-methionine, N,N-dimethylglycine, water.
- L-cystathionine is used to produce 2-oxobutanoic acid, ammonia [PMID 10212249, 19261609]; L-cysteine [PMID 10727430, 15189131].
- N,N-dimethylglycine is used to produce formaldehyde, sarcosine [PMID 1123190, 10767172].
- glycine betaine is used to produce L-methionine, N,N-dimethylglycine [PMID 9281325].
- aminoacetone is used to produce ammonia, hydrogen peroxide, methylglyoxal.
- 5,6,7,8-tetrahydrofolic acid is used to produce (6R)-5,10-methylenetetrahydrofolate(2-), ammonia, dihydrolipoic acid, glycine, water.
- (R)-lipoic acid is used to produce 8-[(Aminomethyl)sulfanyl]-6-sulfanyloctanoic acid, carbon dioxide.
- 3-hydroxypyruvic acid is used to produce L-serine, pyruvic acid.
- 2-oxoglutaric acid is used to produce 3-phosphonooxypyruvic acid, L-glutamic acid.
- 3-phosphonooxypyruvic acid is used to produce O-phospho-L-serine [PMID 12633500]; 2-oxoglutaric acid, 3-phosphoglyceric acid.
- D-glyceric acid is used to produce 3-phosphoglyceric acid.
- pyruvic acid is used to produce 3-hydroxypyruvic acid, L-alanine, L-serine, glyoxylic acid.
- L-2-amino-3-oxobutanoic acid is used to produce aminoacetone.
- AGXT controls production of glycine [PMID 1703535, 9038835, 9783918]; 3-hydroxypyruvic acid, L-serine, glyoxylic acid, pyruvic acid; L-alanine [PMID 9783918, 10960483].
- ALAS1 controls production of Coenzyme A; 5-aminolevulinic acid [PMID 2263504].
- ALDH2 controls production of pyruvic acid.
- AMT controls production of (6R)-5,10-methylenetetrahydrofolate(2-) [PMID 15355973]; ammonia [PMID 6469978]; dihydrolipoic acid.
- BHMT controls production of L-methionine, N,N-dimethylglycine [PMID 9281325].
- CBS controls production of water; L-cystathionine [PMID 10052942, 11524006].
- CTH controls production of ammonia [PMID 6456763, 10212249, 11578145, 16037612, 16444005, 17451884 and 2 more]; L-cysteine [PMID 10727430, 15189131]; 2-oxobutanoic acid [PMID 6456763, 10212249, 11578145, 16037612, 16444005, 19261609].
- DLD controls production of (R)-lipoic acid, NADH.
- DMGDH controls production of sarcosine [PMID 1123190, 10767172]; formaldehyde [PMID 1123190, 10767172, 11231903].
- GAMT controls production of S-adenosyl-L-methionine, creatine [PMID 2001229].
- Each of GARS1, SARS1 controls production of adenosine 5'-monophosphate.
- GATM controls production of glycine [PMID 8547310]; L-arginine, orotidine 5'-phosphate; guanidinoacetic acid [PMID 8547310, 9148748, 9218780, 11555793].
- GCAT controls production of Coenzyme A; L-2-amino-3-oxobutanoic acid [PMID 10712613].
- GLDC controls production of 8-[(Aminomethyl)sulfanyl]-6-sulfanyloctanoic acid, carbon dioxide.
- GLYCTK controls production of 3-phosphoglyceric acid, D-glyceric acid.
- GNMT controls production of S-adenosyl-L-methionine, glycine; S-adenosyl-L-homocysteine, sarcosine [PMID 10843803, 11810299].
- MAOA controls production of ammonia [PMID 4398930, 6408492, 8211186, 8515683]; hydrogen peroxide [PMID 2764901, 3996536, 4156831, 4398930, 6408492, 8211186 and 12 more]; methylglyoxal.
- PHGDH controls production of 3-phosphoglyceric acid; 3-phosphonooxypyruvic acid [PMID 19235232].
- PSAT1 controls production of O-phospho-L-serine [PMID 12633500]; 2-oxoglutaric acid, 3-phosphonooxypyruvic acid, L-glutamic acid.
- PSPH controls production of L-serine [PMID 9188776, 9573387].
- SARDH controls production of glycine [PMID 10444331]; formaldehyde [PMID 10444331, 22825317].
- SDS controls production of L-serine, ammonia, pyruvic acid.
- SHMT1 controls production of 5,6,7,8-tetrahydrofolic acid, water; glycine [PMID 627563, 8505317, 8611185, 9038835]; (6R)-5,10-methylenetetrahydrofolate(2-), L-serine [PMID 8505317, 8611185, 9038835].
- SHMT2 controls production of glycine [PMID 627563, 8505317, 8611185, 9038835]; (6R)-5,10-methylenetetrahydrofolate(2-), L-serine [PMID 8505317, 8611185, 9038835]; 5,6,7,8-tetrahydrofolic acid.
- SRR controls production of D-serine [PMID 11054547, 12393813, 15193426, 15536068, 20106978, 24795622].
- Each of acetyl-CoA, succinyl-CoA reacts with glycine.
- water reacts with (6R)-5,10-methylenetetrahydrofolate(2-), L-cystathionine, glycine.
- S-adenosyl-L-methionine reacts with glycine [PMID 10843803, 11810299].
- glycine reacts with (6R)-5,10-methylenetetrahydrofolate(2-) [PMID 8505317, 8611185, 9038835]; (R)-lipoic acid, L-arginine, pyruvic acid.
- Each of sarcosine, guanidinoacetic acid reacts with S-adenosyl-L-homocysteine.
- O-phospho-L-serine reacts with 2-oxoglutaric acid.
- orotidine 5'-phosphate reacts with guanidinoacetic acid.
- NAD(+) reacts with dihydrolipoic acid.
- L-glutamic acid reacts with 3-phosphonooxypyruvic acid.
- ammonia reacts with pyruvic acid.
- ADP reacts with 3-phosphoglyceric acid.
- glyoxylic acid reacts with L-alanine.
- 8-[(Aminomethyl)sulfanyl]-6-sulfanyloctanoic acid reacts with 5,6,7,8-tetrahydrofolic acid.
- L-alanine reacts with 3-hydroxypyruvic acid.
- L-serine reacts with 5,6,7,8-tetrahydrofolic acid, homocysteine, pyruvic acid.
- homocysteine reacts with glycine betaine.

Genes (26): AGXT, ALAS1, ALDH2, AMT, BHMT, CBS, CTH, DLD, DMGDH, GAMT, GARS1, GATM, GCAT, GLDC, GLYCTK, GNMT, MAOA, PHGDH, PSAT1, PSPH, SARDH, SARS1, SDS, SHMT1, SHMT2, SRR
Small molecules (49): (6R)-5,10-methylenetetrahydrofolate(2-); (R)-lipoic acid; 2-oxobutanoic acid; 2-oxoglutaric acid; 3-hydroxypyruvic acid; 3-phosphoglyceric acid; 3-phosphonooxypyruvic acid; 5,6,7,8-tetrahydrofolic acid; 5-aminolevulinic acid; 8-[(Aminomethyl)sulfanyl]-6-sulfanyloctanoic acid; ADP; ATP; Coenzyme A; D-glyceric acid; D-serine; L-2-amino-3-oxobutanoic acid; L-alanine; L-arginine; L-cystathionine; L-cysteine; L-glutamic acid; L-methionine; L-serine; N,N-dimethylglycine; NAD(+); NADH; O-phospho-L-serine; S-adenosyl-L-homocysteine; S-adenosyl-L-methionine; acetyl-CoA; adenosine 5'-monophosphate; aminoacetone; ammonia; carbon dioxide; creatine; dihydrolipoic acid; formaldehyde; glycine; glycine betaine; glyoxylic acid; guanidinoacetic acid; homocysteine; hydrogen peroxide; methylglyoxal; orotidine 5'-phosphate; pyruvic acid; sarcosine; succinyl-CoA; water